AT5G67050, alpha/beta-Hydrolases superfamily protein (Arabidopsis thaliana)
============================================================

Lipid-related gene in the LIPID MAPS Proteome Database (LMP009834). Gene ID 836840. UniProt F4K280.

Synonyms: K21H1.1; K21H1_1
GO function: hydrolase activity (IEA)
GO process: lipid metabolic process (IEA)
GO component: membrane (IDA)
Domains: Alpha/Beta hydrolase fold; Fungal lipase-like domain